EC 1.14.13.44: 2-hydroxybiphenyl 3-monooxygenase (BRENDA) (part 2 of 2)

Crystal structure:
- hanging drop method, structure of the enzyme with bound 2-hydroxybiphenyl, as well as several variants, at a resolution of 2.3-2.5 A to investigate structure function correlations of the enzyme. An observed hydrogen bond between 2-hydroxybiphenyl and His48 in the active site confirms the role of this residue in substrate deprotonation. The entrance to the active site is confirmed by generating variant G255F which exhibits only 7% of the wild-type's specific activity of product formation, suggesting inhibition of substrate entrance into the active site by the large aromatic residue. Residue Arg242 is suggested to facilitate FAD movement and reduction as was previously reported in studies on the homologous protein para-hydroxybenzoate hydroxylase. In addition, it is suggested that Trp225,which is located in the active site, facilitates proper substrate entrance into the binding pocket in contrast to aklavinone-11-hydroxylase and para-hydroxybenzoate hydroxylase in which a residue at a similar position is responsible for substrate deprotonation. Structure function correlations described in this work will aid in the design of variants with improved activity and altered selectivity for potential industrial applications; Pseudomonas nitroreducens [Kanteev 2015]
- hanging-drop vapour-diffusion, optimized precipitant solution contains 1.6 M ammonium sulfate, 100 mM sodium chloride and 100 mM MES-NaOH, pH 7.5, crystals of native and SeMet-HbpA diffract to 2.01 and 2.25 A, respectively; Pseudomonas nitroreducens [Meyer 2003]
- purified recombinant enzyme HbpA mutant M321A, X-ray diffraction structure determination and anylysis at 2.78 A resolution, molecular replacement and structure modeling; Pseudomonas nitroreducens [Bregman-Cohen 2018]
- single crystals of the enzyme are used to determine its structure in two forms: an FAD-bound form that allows characterisation of the active site, and an apo form that, although lacking flavin, gives extra information on the location of residues and structure of mobile loops that are absent from the FAD complex; Pseudomonas nitroreducens [Jensen 2015]
- structure in complex with FAD. Structural comparison of p-hydroxybenzoate hydroxylase (PobA) from Pseudomonas putida, EC 1.14.13.2, 2-hydroxybiphenyl 3-monooxygenase (HbpA) from Pseudomonas nitroreducens, EC 1.14.13.44, and 2-methyl-3-hydroxypyridine-5-carboxylic acid oxygenase (MHPCO) from Mesorhizobium japonicum. The portions of the residues required for substrate and FAD binding are identical, including the betaalphabeta fold and beta-sheet wall; Pseudomonas nitroreducens [Lazar 2019a]

Cloning:
- expression in Escherichia coli; Pseudomonas nitroreducens [Meyer 2003, Kanteev 2015]
- expression in Escherichia coli BL21; Pseudomonas nitroreducens [Jensen 2015]
- gene hbpA, recombinant expression of His-tagged wild-type and mutant enzymes in Escherichia coli strain BL21(DE3); Pseudomonas nitroreducens [Bregman-Cohen 2018]

Purification:
- native and recombinant enzyme; Pseudomonas nitroreducens [Suske 1997]
- recombinant enzyme; Pseudomonas nitroreducens [Suske 1999]
- recombinant HbpA; Pseudomonas nitroreducens [Meyer 2003]
- recombinant His-tagged wild-type and mutant enzymes from Escherichia coli strain BL21(DE3) by nickel affinity chromatography and dialysis; Pseudomonas nitroreducens [Bregman-Cohen 2018]

Application:
- synthesis (production of 3-phenylcatechol, which is starting material for the synthesis of pharmaceutical compounds and artificial supramolecular systems); Escherichia coli [Held 1999]

Names used:
- 2-hydroxybiphenyl 3-monooxygenase; Pseudomonas nitroreducens [Kanteev 2015, Lazar 2019b, Bregman-Cohen 2018]
- HBP1; Pseudomonas nitroreducens [Bregman-Cohen 2018]
- HbpA; Pseudomonas nitroreducens [Meyer 2003, Kanteev 2015, Jensen 2015, Lazar 2019a, Lazar 2019b]

References:
[Suske 1999] Suske, W.A.; Van Berkel, W.J.H.; Kohler, H.P.E. Catalytic mechanism of 2-hydroxybiphenyl 3-monooxygenase, a flavoprotein from Pseudomonas azelaica HBP1 (1999), J. Biol. Chem., 274, 33355-33365.
[Suske 1997] Suske, W.A.; Held, M.; Schmid, A.; Fleischmann, T.; Wubbolts, M.G.; Kohler, H.P.E. Purification and characterization of 2-hydroxybiphenyl 3-monooxygenase, a novel NADH-dependent, FAD-containing aromatic hydroxylase from Pseudomonas azelaica HBP1 (1997), J. Biol. Chem., 272, 24257-24265.
[Meyer 2003] Meyer, A.; Tanner, D.; Schmid, A.; Sargent, D.F.; Kohler, H.P.; Witholt, B. Crystallization and preliminary X-ray analysis of native and selenomethionine 2-hydroxybiphenyl 3-monooxygenase (2003), Acta Crystallogr. Sect. D, 59, 741-743.
[Held 1999] Held, M.; Schmid, A.; Kohler, H.P.; Suske, W.; Witholt, B.; Wubbolts, M. An integrated process for the production of toxic catechols from toxic phenols based on a designer biocatalyst (1999), Biotechnol. Bioeng., 62, 641-648.
[Kanteev 2015] Kanteev, M.; Bregman-Cohen, A.; Deri, B.; Shahar, A.; Adir, N.; Fishman, A. A crystal structure of 2-hydroxybiphenyl 3-monooxygenase with bound substrate provides insights into the enzymatic mechanism (2015), Biochim. Biophys. Acta, 1854, 1906-1913 .
[Jensen 2015] Jensen, C.N.; Mielke, T.; Farrugia, J.E.; Frank, A.; Man, H.; Hart, S.; Turkenburg, J.P.; Grogan, G. Structures of the Apo and FAD-bound forms of 2-hydroxybiphenyl 3-monooxygenase (HbpA) locate activity hotspots identified by using directed evolution (2015), ChemBioChem, 16, 968-976 .
[Lazar 2019a] Lazar, J.T.; Shuvalova, L.; Rosas-Lemus, M.; Kiryukhina, O.; Satchell, K.J.F.; Minasov, G. Structural comparison of p-hydroxybenzoate hydroxylase (PobA) from Pseudomonas putida with PobA from other Pseudomonas spp. and other monooxygenases (2019), Acta Crystallogr. F Struct. Biol. Commun., 75, 507-514 .
[Lazar 2019b] Lazar, J.T.; Shuvalova, L.; Rosas-Lemus, M.; Kiryukhina, O.; Satchell, K.J.F.; Minasov, G. Structural comparison of p-hydroxybenzoate hydroxylase (PobA) from Pseudomonas putida with PobA from other Pseudomonas spp. and other monooxygenases (2019), Acta Crystallogr. Sect. F, 75, 507-514 .
[Bregman-Cohen 2018] Bregman-Cohen, A.; Deri, B.; Maimon, S.; Pazy, Y.; Fishman, A. Altering 2-hydroxybiphenyl 3-monooxygenase regioselectivity by protein engineering for the production of a new antioxidant (2018), ChemBioChem, 19, 583-590 .